C1c-C6a:*-*:C8y+O1a+O1a-C8y+O6a+O6a
KEGG reaction class RC03290 (atom-type changes at the reaction centre, the different atoms and the matched atoms)

Substrate-product pairs
5-Formyl-2-furoate / 5-(Dihydroxymethyl)furan-2-carbaldehyde
2,5-Furandicarboxylate / 5-(Dihydroxymethyl)furan-2-carboxylate

Reactions
5-(Dihydroxymethyl)furan-2-carbaldehyde + Oxygen <=> 5-Formyl-2-furoate + Hydrogen peroxide (R10855)
5-(Dihydroxymethyl)furan-2-carboxylate + Oxygen <=> 2,5-Furandicarboxylate + Hydrogen peroxide (R10857)
